Reaction: GDP-mannose: D-fructose-6-phosphate 2-alpha-D-mannosyltransferase
KEGG reaction R08947

Equation
GDP-mannose + D-Fructose 6-phosphate <=> GDP + beta-D-Fructofuranosyl-alpha-D-mannopyranoside 6F-phosphate

Compounds
* GDP (C00035, C10H15N5O11P2)
* D-Fructose 6-phosphate (C00085, C6H13O9P)
* GDP-mannose (C00096, C16H25N5O16P2)
* beta-D-Fructofuranosyl-alpha-D-mannopyranoside 6F-phosphate (C18050, C12H23O14P)

Substrate-product pairs
* GDP / GDP-mannose (RC00005)
* D-Fructose 6-phosphate / beta-D-Fructofuranosyl-alpha-D-mannopyranoside 6F-phosphate (RC00028)

Enzymes
* mannosylfructose-phosphate synthase (EC 2.4.1.246)

Orthologs
* mannosylfructose-phosphate synthase (mfpsA, K13058)

Cross-references
* RHEA: 26042
